Olfr168 (MGI:MGI:3030002)
GO-CAM causal activity model. Organism: Mus musculus.

Annotated activities:
- Or2l13b acts causally upstream of or within sensory perception of smell [PMID 14611657]
- Or2l13b acts causally upstream of or within G protein-coupled receptor signaling pathway [PMID 14611657]
- Or2l13b has olfactory receptor activity [PMID 14611657]
Other statements:
- Or2l13b (located in membrane) [PMID 14611657]